# THAP4
Organism: Homo sapiens
Identifier: Q8WY91
Protein name: Peroxynitrite isomerase THAP4

Regulation collected from pathway and interaction resources:
ATM (Serine-protein kinase ATM) acts on THAP4 [SPIKE; PMID 17525332]
AR (Androgen receptor) regulates transcription of THAP4 [HTRIdb; PMID 20610535]
HIF1A (Hypoxia-inducible factor 1-alpha) regulates transcription of THAP4 [HTRIdb; PMID 19828020]
MYC (Myc proto-oncogene protein) regulates transcription of THAP4 [HTRIdb; PMID 18414489]
Binding partners, no direction known: CPNE2 [HINT, IntAct; PMID 33961781, 32296183]; MOB4 [HPRD, SPIKE; PMID 16169070]

Intercellular roles and location: intracellular